MNXR169209: reaction in the MetaNetX namespace

Reaction: adenosine 3',5'-bisphosphate (MNXM1103458) + holo-[aryl-carrier protein] (MNXM1134978) = apo-[aryl-carrier protein] (MNXM1563280) + CoA (MNXM727276)
Not balanced or not checked.
Compounds:
- adenosine 3',5'-bisphosphate (MNXM1103458; chebi:58343), C10H11N5O10P2, charge -4, SMILES NC1=NC=NC2=C1N=CN2[C@@H]1O[C@H](COP(=O)([O-])[O-])[C@@H](OP(=O)([O-])[O-])[C@H]1O
- holo-[aryl-carrier protein] (MNXM1134978; rheaG:15903)
- apo-[aryl-carrier protein] (MNXM1563280; rheaG:17557)
- CoA (MNXM727276; chebi:57287), C21H32N7O16P3S, charge -4, SMILES CC(C)(COP(=O)([O-])OP(=O)([O-])OC[C@H]1O[C@@H](N2C=NC3=C2N=CN=C3N)[C@H](O)[C@@H]1OP(=O)([O-])[O-])[C@@H](O)C(=O)NCCC(=O)NCCS

The same reaction in each source database:
- Rhea 48404: apo-[aryl-carrier protein] + CoA = holo-[aryl-carrier protein] + adenosine 3',5'-bisphosphate + H(+)
